Regulated entity: MAPK11
Type: protein
Organism: Homo sapiens
Identifier: Q15759
Protein name: Mitogen-activated protein kinase 11

Curated causal relations that act on it:
- TNFRSF17 (Tumor necrosis factor receptor superfamily member 17) up-regulates MAPK11 (indirect).
  Evidence (PMID 10903733; Homo sapiens): Overexpression of bcma activates the p38 mapk
- TRIM27 (Zinc finger protein RFP) up-regulates MAPK11 (indirect).
  Evidence (PMID 12807881; Homo sapiens, kidney): We found rfp-mediated activation of both exogenous and endogenous forms of the other stress-activated mapk, p38.
- SPAG9 (C-Jun-amino-terminal kinase-interacting protein 4) up-regulates MAPK11 by binding.
  Evidence (PMID 17074887; Homo sapiens, myoblast; p38 MAPK is activated by phosphorylation in response to CDO-BOC interactions. Activated p38 MAPK may translocate into the nucleus to further activate myogenic related transcription factors.): Cdo, jlp, and p38alpha/beta form complexes in differentiating myoblasts, and cdo and jlp cooperate to enhance levels of active p38alpha/beta in transfectants.
- (-)-anisomycin (chemical) up-regulates MAPK11 by chemical activation.
  Evidence (Other; Homo sapiens; CellSignaling;phospho-p38 MAPK (Thr180/Tyr182) (D3F9) XP?? Rabbit mAb)
- MAP2K6 (Dual specificity mitogen-activated protein kinase kinase 6) up-regulates MAPK11 by phosphorylation.
  Evidence (PMID 9430721; Homo sapiens): The p38 mapkinasekinasemkk6 is identified as a common activator of p38 alpha, p38 beta 2, and p38 gamma mapkinaseisoforms.
- MAPK11 (Mitogen-activated protein kinase 11) up-regulates the activity of MAPK11 by phosphorylation at Thr180 (RQADEEMtGYVATRW).
  Evidence (PMID 26976637; in vitro): P38β Mitogen-Activated Protein Kinase Modulates Its Own Basal Activity by Autophosphorylation of the Activating Residue Thr180 and the Inhibitory Residues Thr241 and Ser261
- N-[4-[2-ethyl-4-(3-methylphenyl)-5-thiazolyl]-2-pyridinyl]benzamide (chemical) down-regulates the activity of MAPK11 by chemical inhibition.
  Evidence (PMID 16162000; in vitro): A novel structural class of 4-phenyl-5-pyridyl-1,3-thiazoles was optimized as inhibitors of p38 MAP kinase and the proinflammatory cytokine TNF-α. it only significantly inhibited p38α (IC50 = 7.1 nM) and p38β (IC50 = 200 nM) in a concentration-dependent manner and was approximately 28 times more selective for p38α over p38β.
- SB 203580 (chemical) down-regulates MAPK11 by chemical inhibition.
  Evidence (PMID 15208625; Homo sapiens, myoblast): Pharmacological blockade of p38?/? Kinases by sb203580 inhibits the myogenic program3_5 by repressing the transcription of early (myogenin;myog) and late (muscle-creatine kinase;ckm) muscle genes in myoblasts induced to differentiate
- SB-202190 (chemical) down-regulates MAPK11 by chemical inhibition.
  Evidence (Other; Homo sapiens; Selleck)
- VX-745 (chemical) down-regulates MAPK11 by chemical inhibition.
  Evidence (Other; Homo sapiens; Selleck)
- regorafenib (chemical) down-regulates the activity of MAPK11 by chemical inhibition.
  Evidence (PMID 24756792; Homo sapiens): In biochemical in vitro or cell-based assays, Regorafenib or its major human active metabolites M-2 and M-5 inhibited the activity of RET,VEGFR 1-3, KIT, PDGFR-alpha, PDGFR-beta, FGFR1, FGFR2, TIE2, DDR2, TrkA, Eph2A, RAF-1, BRAF, BRAFV600E, SAPK2, PTK5, and Abl at concentrations that can be achieved clinically.
- MAPK11 (Mitogen-activated protein kinase 11) down-regulates the activity of MAPK11 by phosphorylation at Ser261 (HARTYIQsLPPMPQK), Ser243 (MEVVGTPsPEVLAKI).
  Evidence (PMID 26976637; in vitro): P38β Mitogen-Activated Protein Kinase Modulates Its Own Basal Activity by Autophosphorylation of the Activating Residue Thr180 and the Inhibitory Residues Thr241 and Ser261